TRIM69: innate immunity interactions
Curated in InnateDB. Organism: Homo sapiens.

- ASNS interacts with TRIM69 (physical association). two hybrid, PMID 25416956
- ATP5G1 interacts with TRIM69 (physical association). two hybrid, PMID 25416956